YKL091C (SGD:S000001574)
Organism: Saccharomyces cerevisiae S288C
Type: Gene Ontology causal activity model

Annotated activities:
- YKL091C has no recorded biological process [GO_REF:0000015]
- YKL091C has phosphatidylcholine binding [PMID 18243114]
- YKL091C has phosphatidylinositol binding [PMID 18243114]
Other statements:
- YKL091C (located in nucleus) [PMID 12869188]